Ortholog: putrescine N-methyltransferase
KEGG ortholog K05353
Symbol: PMT
EC: 2.1.1.53

[Reactions catalysed]
  S-Adenosyl-L-methionine + Putrescine <=> S-Adenosyl-L-homocysteine + N-Methylputrescine (R01153)

[Pathways]
  Tropane, piperidine and pyridine alkaloid biosynthesis (map00960)
  Metabolic pathways (map01100)
  Biosynthesis of secondary metabolites (map01110)

[Functional classification]
  Enzymes > 2. Transferases > 2.1  Transferring one-carbon groups > 2.1.1  Methyltransferases > 2.1.1.53  putrescine N-methyltransferase

[Cross-references]
  GO: 0030750

[References]
  Hibi N et al. Gene expression in tobacco low-nicotine mutants. Plant Cell 6:723-35 (1994) PMID:8038607
